NAD(+) biosynthesis in Campylobacter jejuni subsp. jejuni serotype O:2 (strain ATCC 700819 / NCTC 11168)

Class: Cofactor biosynthesis

Sub-pathway: deamido-NAD(+) from nicotinate D-ribonucleotide
Step 1 of 1: Probable nicotinate-nucleotide adenylyltransferase, gene nadD (Cj1404), UniProt Q9PMQ3, EC 2.7.7.18
  nicotinate beta-D-ribonucleotide + ATP + H(+) = deamido-NAD(+) + diphosphate [RHEA:22860]

Sub-pathway: NAD(+) from deamido-NAD(+) (ammonia route)
Step 1 of 1: NH(3)-dependent NAD(+) synthetase, gene nadE (Cj0810), UniProt Q9PPB0, EC 6.3.1.5
  deamido-NAD(+) + NH4(+) + ATP = AMP + diphosphate + NAD(+) + H(+) [RHEA:21188]
  Function: Catalyzes the ATP-dependent amidation of deamido-NAD to form NAD. Uses ammonia as a nitrogen source.
  Evidence for the pathway: by sequence model
